Relations between molecules in a Homo sapiens pathway from HumanCyc.
These relations were computed from reaction records, so a cited paper may support only one of the underlying steps.

- CYP1A2 catalyses a step that precedes the step catalysed by SULT1A1 [PMID 11181495, 12067565, 15616152, 16167840, 17279779, 17909072 and 4 more]; SULT1A2 [PMID 447677, 15616152, 16167840, 17279779, 17909072, 20192249 and 1 more].
- CYP1B1 catalyses a step that precedes the step catalysed by SULT1A1 [PMID 11181495, 12067565, 15616152, 17279779, 17293380, 19666078 and 2 more]; SULT1A2 [PMID 447677, 15616152, 17279779, 26940682].
- CYP2A6 catalyses a step that precedes the step catalysed by SULT1A1 [PMID 10616189, 11181495, 11376561, 11393269, 11927840, 12401345 and 3 more]; SULT1A2 [PMID 447677]; UGT2B11 [PMID 1352209, 2249376, 2362266, 3557628, 8301571, 8627511 and 2 more].
- CYP2C19 catalyses a step that precedes the step catalysed by SULT1A1 [PMID 9714305, 11181495, 12067565, 15616152, 16517757, 17279779 and 3 more]; SULT1A2 [PMID 447677, 15616152, 17279779, 26940682]; UGT2B11 [PMID 15616152].
- Each of CYP2S1, CYP2U1, CYP4X1 catalyses a step that precedes the step catalysed by SULT1A1; SULT1A2 [PMID 447677]; UGT2B11 [PMID 1352209, 2249376, 2362266, 3557628, 8301571, 13872096 and 1 more].
- POR catalyses a step that precedes the step catalysed by SULT1A1, UGT2B11 [PMID 15616152]; SULT1A2 [PMID 447677, 15616152].
- melatonin is consumed under control of CYP1A2 [PMID 15616152, 15626586, 15824912, 17565714, 22634058, 25623066]; CYP1B1, CYP2C19, POR [PMID 15616152]; CYP2A6, CYP2S1, CYP2U1, CYP4X1.
- N-acetylserotonin is consumed under control of SULT1A1, UGT2B11; SULT1A2 [PMID 447677].
- 5-methoxytryptamine is consumed under control of MAOA [PMID 11812236].
- 6-hydroxymelatonin is consumed under control of SULT1A1; SULT1A2 [PMID 447677].
- UDP-alpha-D-glucuronate(3-) is consumed under control of UGT2B11 [PMID 1339448, 1352209, 2229315, 2249376, 2627761, 3090812 and 19 more].
- 3'-phosphonato-5'-adenylyl sulfate(4-) is consumed under control of SULT1A1 [PMID 6950087, 8126143, 8697101, 9034160, 9463486, 9566739 and 11 more]; SULT1A2 [PMID 447677, 8697101, 9566739, 9852044, 11154739, 11535246 and 3 more].
- acceptor is used to produce hydrogen donor [PMID 423207, 1976062, 8301571, 14004224, 14257634, 15734728]; 5-methoxyindole-3-acetic acid.
- hydrogen peroxide is used to produce N-gamma-Acetyl-N-2-Formyl-5-Methoxykynurenamine.
- 5-Methoxyindoleacetaldehyde is used to produce 5-Methoxytryptophol, 5-methoxyindole-3-acetic acid, acceptor, hydrogen donor.
- melatonin is used to produce 5-methoxytryptamine, N-acetylserotonin, acetate, formaldehyde; N-gamma-Acetyl-N-2-Formyl-5-Methoxykynurenamine [PMID 4814344, 12044950]; 6-hydroxymelatonin [PMID 12044950, 15616152].
- hydrogen donor is used to produce acceptor [PMID 3107223, 3931955, 6406469, 9378846, 10027795, 11050152 and 4 more]; 5-Methoxytryptophol.
- N-acetylserotonin is used to produce UDP(3-), adenosine 3',5'-bismonophosphate(4-).
- N-gamma-Acetyl-N-2-Formyl-5-Methoxykynurenamine is used to produce N-acetyl-5-methoxykynuramine, formate [PMID 12044950].
- 5-methoxytryptamine is used to produce 5-Methoxyindoleacetaldehyde, ammonium, hydrogen peroxide.
- 6-hydroxymelatonin is used to produce adenosine 3',5'-bismonophosphate(4-), synephrinium.
- UDP-alpha-D-glucuronate(3-) is used to produce UDP(3-) [PMID 1339448, 1352209, 1503811, 2229315, 2249376, 2627761 and 65 more].
- 3'-phosphonato-5'-adenylyl sulfate(4-) is used to produce adenosine 3',5'-bismonophosphate(4-) [PMID 1147079, 1330860, 1554716, 1588921, 1898735, 1899619 and 116 more]; synephrinium.
- Each of CYP1A2, CYP1B1 controls production of 6-hydroxymelatonin [PMID 15616152].
- Each of CYP2A6, CYP2S1, CYP2U1, CYP4X1 controls production of 6-hydroxymelatonin, N-acetylserotonin, formaldehyde.
- Each of CYP2C19, POR controls production of N-acetylserotonin, formaldehyde [PMID 15616152].
- MAOA controls production of hydrogen peroxide [PMID 2764901, 3996536, 4156831, 4398930, 6408492, 8211186 and 12 more]; 5-Methoxyindoleacetaldehyde [PMID 11812236]; ammonium [PMID 2764901, 3996536, 4156831, 6408492, 8255365, 8920635 and 9 more].
- SULT1A1 controls production of adenosine 3',5'-bismonophosphate(4-) [PMID 6950087, 8126143, 8697101, 9034160, 9463486, 9566739 and 11 more]; synephrinium.
- SULT1A2 controls production of adenosine 3',5'-bismonophosphate(4-) [PMID 447677, 8697101, 9566739, 9852044, 11154739, 11535246 and 3 more]; synephrinium [PMID 447677].
- UGT2B11 controls production of UDP(3-) [PMID 1339448, 1352209, 2229315, 2249376, 2627761, 3090812 and 17 more].
- acceptor reacts with 5-Methoxyindoleacetaldehyde.
- hydrogen peroxide reacts with melatonin.
- 5-Methoxyindoleacetaldehyde reacts with hydrogen donor.
- N-acetylserotonin reacts with 3'-phosphonato-5'-adenylyl sulfate(4-), UDP-alpha-D-glucuronate(3-).
- 6-hydroxymelatonin reacts with 3'-phosphonato-5'-adenylyl sulfate(4-).
- Found in complexes with one another: CYP2C19, POR.

Genes (12): CYP1A2, CYP1B1, CYP2A6, CYP2C19, CYP2S1, CYP2U1, CYP4X1, MAOA, POR, SULT1A1, SULT1A2, UGT2B11
Small molecules (21): 3'-phosphonato-5'-adenylyl sulfate(4-); 5-Methoxyindoleacetaldehyde; 5-Methoxytryptophol; 5-methoxyindole-3-acetic acid; 5-methoxytryptamine; 6-hydroxymelatonin; N-acetyl-5-methoxykynuramine; N-acetylserotonin; N-gamma-Acetyl-N-2-Formyl-5-Methoxykynurenamine; UDP(3-); UDP-alpha-D-glucuronate(3-); acceptor; acetate; adenosine 3',5'-bismonophosphate(4-); ammonium; formaldehyde; formate; hydrogen donor; hydrogen peroxide; melatonin; synephrinium

Pathway: superpathway of melatonin degradation